MNXR102354: Phosphatidate phosphatase (n-C18:0)

Reaction: 2 H(+) (MNXM1) + 1,2-dioctadecanoylglycerol (MNXM4217) + phosphate (MNXM9) = 3-(Phosphonooxy)-1,2-propanediyl dioctadecanoate (MNXM737489) + H2O (WATER)
Mass and charge balanced.
Compounds:
- H(+) (MNXM1; mnx:PROTON), H, charge 1, SMILES [H+]
- 1,2-dioctadecanoylglycerol (MNXM4217; chebi:234601), C39H76O5, charge 0, SMILES CCCCCCCCCCCCCCCCCC(=O)OCC(CO)OC(=O)CCCCCCCCCCCCCCCCC
- phosphate (MNXM9; chebi:43474), HO4P, charge -2, SMILES [H]OP(=O)([O-])[O-]
- 3-(Phosphonooxy)-1,2-propanediyl dioctadecanoate (MNXM737489; chebi:176709), C39H77O8P, charge 0, SMILES CCCCCCCCCCCCCCCCCC(=O)OCC(COP(=O)(O)O)OC(=O)CCCCCCCCCCCCCCCCC
- H2O (WATER; mnx:WATER), H2O, charge 0, SMILES [H]O[H]

The same reaction in each source database:
- BiGG PAPA180 (Phosphatidate phosphatase (n-C18:0)): 1,2-Diacyl-sn-glycerol (dioctadecanoyl, n-C18:0) + Phosphate = H2O H2O + 1,2-dioctadecanoyl-sn-glycerol 3-phosphate
- BiGG PAPA180pp (Phosphatidate phosphatase (periplasmic, n-C18:0)): 1,2-Diacyl-sn-glycerol (dioctadecanoyl, n-C18:0) + Phosphate = H2O H2O + 1,2-dioctadecanoyl-sn-glycerol 3-phosphate
- VMH PAPA180: Water + 1,2-dioctadecanoyl-sn-glycerol 3-phosphate => 1,2-Diacyl-sn-glycerol (dioctadecanoyl, n-C18:0) + hydrogenphosphate
